(13Z)-docosenoyl-CoA + (4R)-hydroxysphinganine = N-(13Z-docosenoyl)-4R-hydroxysphinganine + CoA + H(+)
Rhea reaction RHEA:64052

Left side:
- (13Z)-docosenoyl-CoA [erucoyl-CoA(4−)]: CHEBI:74068; formula C43H72N7O17P3S, charge -4; SMILES CCCCCCCC/C=C\CCCCCCCCCCCC(=O)SCCNC(=O)CCNC(=O)[C@H](O)C(C)(C)COP(=O)([O-])OP(=O)([O-])OC[C@H]1O[C@@H](n2cnc3c(N)ncnc32)[C@H](O)[C@@H]1OP(=O)([O-])[O-]
- (4R)-hydroxysphinganine [phytosphingosine(1+)]: CHEBI:64124; formula C18H40NO3, charge 1; SMILES CCCCCCCCCCCCCC[C@@H](O)[C@@H](O)[C@@H]([NH3+])CO
Right side:
- N-(13Z-docosenoyl)-4R-hydroxysphinganine [N-(13Z-docosenoyl)-phytosphingosine]: CHEBI:149662; formula C40H79NO4, charge 0; SMILES CCCCCCCC/C=C\CCCCCCCCCCCC(=O)N[C@@H](CO)[C@H](O)[C@H](O)CCCCCCCCCCCCCC
- CoA [coenzyme A(4−)]: CHEBI:57287; formula C21H32N7O16P3S, charge -4; SMILES CC(C)(COP(=O)([O-])OP(=O)([O-])OC[C@H]1O[C@@H](n2cnc3c(N)ncnc32)[C@H](O)[C@@H]1OP(=O)([O-])[O-])[C@@H](O)C(=O)NCCC(=O)NCCS
- H(+) [hydron]: CHEBI:15378; formula H, charge 1; SMILES [H+]
Reaction SMILES (left to right): CCCCCCCC/C=C\CCCCCCCCCCCC(=O)SCCNC(=O)CCNC(=O)[C@H](O)C(C)(C)COP(=O)([O-])OP(=O)([O-])OC[C@H]1O[C@@H](N2C=NC3=C2N=CN=C3N)[C@H](O)[C@@H]1OP(=O)([O-])[O-].CCCCCCCCCCCCCC[C@@H](O)[C@@H](O)[C@@H]([NH3+])CO>>CCCCCCCC/C=C\CCCCCCCCCCCC(=O)N[C@@H](CO)[C@H](O)[C@H](O)CCCCCCCCCCCCCC.CC(C)(COP(=O)([O-])OP(=O)([O-])OC[C@H]1O[C@@H](N2C=NC3=C2N=CN=C3N)[C@H](O)[C@@H]1OP(=O)([O-])[O-])[C@@H](O)C(=O)NCCC(=O)NCCS.[H+]
Status: approved, chemically balanced.
Specific form of: (4R)-hydroxysphinganine + a fatty acyl-CoA = an N-acyl-(4R)-4-hydroxysphinganine + CoA + H(+) (RHEA:35651)

Literature: PMID:31916624
